# transaldolase (At1g12230, UniProt F4IC59)

Organism: Arabidopsis thaliana
EC: 2.2.1.2

## Function
Transaldolase is an enzyme found in the chloroplast that catalyzes the interconversion of D-sedoheptulose 7-phosphate and D-glyceraldehyde 3-phosphate into D-erythrose 4-phosphate and beta-D-fructose 6-phosphate in the pentose phosphate pathway. In Arabidopsis thaliana, it is encoded by 2 genes (At1g12230, TRA2).

## Reactions catalysed
D-sedoheptulose 7-phosphate + D-Glyceraldehyde 3-phosphate <=> D-Erythrose 4-phosphate + β-D-Fructose 6-phosphate